Organism: Homo sapiens
Source: CORUM
Cell line: HEK 293 cells
Purification: coimmunoprecipitation
Reference: PMID 19855388

Subunits (2):
- ROBO4 (roundabout guidance receptor 4): Roundabout homolog 4
- PXN (paxillin): Paxillin

Complex: Robo4–paxillin complex
Formation of a Robo4–paxillin complex at the cell surface blocks activation of the small GTPase Arf6. Blocking Arf6 activity promotes vascular stability.
Synonyms: PXN-ROBO4 complex
Functions: regulation of vasculogenesis
